geobacillin I biosynthetic gene cluster from Geobacillus thermodenitrificans NG80-2 (MIBiG BGC0000515)

Organism: Geobacillus thermodenitrificans NG80-2 (NCBI taxon 420246)
Biosynthetic class: ribosomal, RiPP (RiPP type Lanthipeptide)
Locus: CP000557.1, positions 298823-311453. Evidence linking the locus to the compound: Enzymatic assays; Heterologous expression
Annotation: completeness complete, quality questionable.

Locus tags have been given to the genes described. As of now the genes have been given the automatic GeneID designation as either sunA, spaB and spaC. The entered GeneID designations are as follows: geoAI, geoB, geoC respectively to match what is reported in the literature. 

Compounds
- geobacillin I: C136H220N40O37S8, 3262.5000 Da; bioactivity: antibacterial

Genes, in cluster order
- geoAI (GTNG_0265, ABO65649.1): Lantibiotic antimicrobial precursor peptide. role: scaffold biosynthesis (shown by activity assay); domains TIGR03731, mature_a
- geoB (GTNG_0266, ABO65650.1): dehydratase. role: scaffold biosynthesis (shown by activity assay); domains Lant_dehydr_N, Lanthipeptide_LanB_RRE, Lant_dehydr_C
- spaT (GTNG_0267, ABO65651.1): Putative SpaT. predicted role: transport
- geoC (GTNG_0268, ABO65652.1): cyclase. role: scaffold biosynthesis (shown by activity assay); domains LANC_like
- spaR (GTNG_0269, ABO65653.1): Subtilin biosynthesis regulatory protein SpaR. predicted role: regulatory
- spaK (GTNG_0270, ABO65654.1): Sensory transduction protein kinase SpaK. predicted role: regulatory
- spaI (GTNG_0271, ABO65655.1): SpaI
- spaG (GTNG_0272, ABO65656.1): SpaG
- spaE (GTNG_0273, ABO65657.1): Putative SpaE
- spaF (GTNG_0274, ABO65658.1): Putative ABC transporter ATP-binding protein. predicted role: transport

References: PMID 22431611, PMID 24169799